Type: protein
Organism: Homo sapiens

Curated causal relations that act on it:
PKA (protein family: PRKACA, PRKACG, PRKACB) up-regulates the activity of [this protein] by phosphorylation at Ser145 (ATSQRREsFLYRSDS), Ser89 (TRMSWPSsFHGTGTG).
  Evidence (PMID 12023945; Chlorocebus aethiops, COS-1 cell): Phosphorylation of long PDE4 isoforms by PKA. COS1 cells were transfected to express various long PDE4 isoforms.
  Evidence (PMID 12023945; Chlorocebus aethiops, COS-1 cell; done): Long PDE4 isoforms from all four sub-families can be phosphorylated by protein kinase A (PKA). This leads to an increase in their activity and may thus contribute to cellular desensitization processes in cells where these isoforms are selectively expressed.These were Ser89Ala-PDE4A8, Ser133Ala-PDE4B1, Ser13Ala-PDE4C2 and Ser126Ala-PDE4D5.

MAPKAPK2 (MAP kinase-activated protein kinase 2) down-regulates the activity of [this protein] by phosphorylation at Ser152 (SFLYRSDsDYDMSPK).
  Evidence (PMID 21323643; Homo sapiens, macrophage): Phosphorylation of cAMP-specific PDE4A5 (phosphodiesterase-4A5) by MK2 (MAPKAPK2) attenuates its activation through protein kinase A phosphorylation. In the present study, we show that PDE4A5 is phosphorylated at Ser147, within the regulatory UCR1 (ultraconserved region 1) domain conserved among PDE4 long isoforms, by MK2 (MAPK-activated protein kinase 2, also called MAPKAPK2). Phosphorylation by MK2, although not altering PDE4A5 activity, markedly attenuates PDE4A5 activation through phosphorylation by protein kinase A. This modification confers the amplification of intracellular cAMP accumulation in response to adenylate cyclase activation by attenuating a major desensitization system to cAMP.

Regulated entity: PDE4A
Identifier: P27815
Protein name: 3',5'-cyclic-AMP phosphodiesterase 4A